MNXR195147: laccase

Reaction: (E)-sinapate + O2 = Acceptor + 2 H2O
Not balanced or not checked.
Compounds:
- (E)-sinapate (MNXM726760; chebi:30023), C11H11O5, charge -1, SMILES COC1=CC(/C=C/C(=O)[O-])=CC(OC)=C1O
- O2 (MNXM735438; chebi:15379), O2, charge 0, SMILES O=O
- Acceptor (MNXM8975; keggC:C00028)
- H2O (WATER; mnx:WATER), H2O, charge 0, SMILES [H]O[H]
EC numbers: 1.10.3.2 (laccase)

The same reaction in each source database:
- SABIO-RK 15761: O2 + Sinapate = 2 H2O + Oxidized donor
